MNXR188332: lysine racemase

Reaction: L-lysine = D-lysine
Mass and charge balanced.
Compounds:
- L-lysine (MNXM1364268; chebi:32551), C6H15N2O2, charge 1, SMILES [NH3+]CCCC[C@H]([NH3+])C(=O)[O-]
- D-lysine (MNXM1364269; chebi:32557), C6H15N2O2, charge 1, SMILES [NH3+]CCCC[C@@H]([NH3+])C(=O)[O-]
EC numbers: 5.1.1.10 (amino-acid racemase); 5.1.1.5 (lysine racemase); 5.1.1.9 (arginine racemase)

The same reaction in each source database:
- KEGG R00460 (lysine racemase): L-Lysine <=> D-Lysine
- MetaCyc LYSINE-RACEMASE-RXN: L-lysine <=> D-lysine
- Rhea 22864: L-lysine = D-lysine
- ModelSEED rxn00320 (lysine racemase; L-Lysine racemase; R00460): L-Lysine = D-Lysine
